# AlsR regulon

Organism: Bacillus subtilis subsp. subtilis str. 168
Source: RegPrecise 3
Regulator type: Transcription factor
Regulation mode: repressor (activator)
Size: 3 genes in 2 operons
Method: comparative genomics reconstruction; positions are relative to the first gene's start codon

Regulated operons:
- alsR. Site: TAATATGTAATACGAATTA at -47 (score 6.1). Genes: alsR (BSU36020): Transcriptional regulator of alpha-acetolactate operon alsR.
- alsS-alsD. Site: TAATTCGTATTACATATTA at -129 (score 6.1). Genes: alsS (BSU36010): Acetolactate synthase, catabolic (EC 2.2.1.6); alsD (BSU36000): Alpha-acetolactate decarboxylase (EC 4.1.1.5).

Biological process: Acetoin production
Effector: Acetate
Regulator family: LysR
Regulator locus tag: BSU36020
Regulog: AlsR - Bacillales
